Pathway: CTP biosynthesis via de novo pathway
Organism: Maricaulis maris (strain MCS10) (Caulobacter maris)

Class: Pyrimidine metabolism

Sub-pathway: UDP from UMP (UMPK route)
Step 1 of 1: Uridylate kinase, gene pyrH (Mmar10_1382), UniProt Q0APW3, EC 2.7.4.22
  UMP + ATP = UDP + ADP [RHEA:24400]
  Regulation: Inhibited by UTP.
  Location: Cytoplasm
  Evidence for the pathway: by sequence model

Sub-pathway: CTP from UDP
Step 2 of 2: CTP synthase, gene pyrG (Mmar10_1408), UniProt Q0APT7, EC 6.3.4.2
  UTP + L-glutamine + ATP + H2O = CTP + L-glutamate + ADP + phosphate + 2 H(+) [RHEA:26426]
  L-glutamine + H2O = L-glutamate + NH4(+) [RHEA:15889]
  UTP + NH4(+) + ATP = CTP + ADP + phosphate + 2 H(+) [RHEA:16597]
  Regulation: Allosterically activated by GTP, when glutamine is the substrate; GTP has no effect on the reaction when ammonia is the substrate. The allosteric effector GTP functions by stabilizing the protein conformation that binds the tetrahedral intermediate(s) formed during glutamine hydrolysis. Inhibited by the product CTP, via allosteric rather than competitive inhibition.
  Function: Catalyzes the ATP-dependent amination of UTP to CTP with either L-glutamine or ammonia as the source of nitrogen. Regulates intracellular CTP levels through interactions with the four ribonucleotide triphosphates.
  Evidence for the pathway: by sequence model
